Organism: Homo sapiens
Source: ICELLNET v2

Ligand -> receptor pairs (+ joins subunits):
1. WNT7A -> ADGRA2+RECK+FZD5+LRP6 (PMID 30026314)
2. WNT7B -> ADGRA2+RECK+FZD5+LRP6 (PMID 30026314)
3. WNT7A -> ADGRA2+RECK+FZD5+LRP5 (PMID 30026314)
4. WNT7B -> ADGRA2+RECK+FZD5+LRP5 (PMID 30026314)
5. WNT10A -> FZD1+LRP6 (PMID 28733458)
6. WNT3 -> FZD1+LRP6 (PMID 28733458)
7. WNT7A -> FZD1+LRP6 (PMID 28733458)
8. WNT7B -> FZD1+LRP6 (PMID 28733458)
9. WNT9A -> FZD1+LRP6 (PMID 28733458)
10. WNT5B -> FZD1+LRP6 (PMID 34017835)
11. WNT1 -> FZD1+LRP6 (PMID 24032637, 35303793)
12. WNT2 -> FZD1+LRP6 (PMID 24032637, 35303793)
13. WNT3A -> FZD1+LRP6 (PMID 24032637, 35303793)
14. WNT5A -> FZD1+LRP6 (PMID 24032637, 35303793)
15. WNT7A -> FZD10+LRP6 (PMID 18567805)
16. WNT3 -> FZD10+LRP6 (PMID 28733458)
17. WNT3A -> FZD10+LRP6 (PMID 28733458)
18. WNT7B -> FZD10+LRP6 (PMID 28733458)
19. WNT9A -> FZD10+LRP6 (PMID 28733458)
20. WNT9B -> FZD10+LRP6 (PMID 28733458)
21. WNT1 -> FZD2+LRP6 (PMID 28733458)
22. WNT3 -> FZD2+LRP6 (PMID 28733458)
23. WNT3A -> FZD2+LRP6 (PMID 28733458)
24. WNT7B -> FZD2+LRP6 (PMID 28733458)
25. WNT5B -> FZD2+LRP6 (PMID 34017835)
26. WNT5A -> FZD2+LRP6 (PMID 24032637, 35303793)
27. WNT2 -> FZD3+LRP6 (PMID 24032637, 35303793)
28. WNT3A -> FZD3+LRP6 (PMID 24032637, 35303793)
29. WNT5A -> FZD3+LRP6 (PMID 24032637, 35303793)
30. WNT1 -> FZD4+LRP6 (PMID 28733458)
31. WNT3 -> FZD4+LRP6 (PMID 28733458)
32. WNT3A -> FZD4+LRP6 (PMID 28733458)
33. WNT9A -> FZD4+LRP6 (PMID 28733458)
34. WNT9B -> FZD4+LRP6 (PMID 28733458)
35. WNT5B -> FZD4+LRP6 (PMID 34017835)
36. WNT2 -> FZD4+LRP6 (PMID 24032637, 35303793)
37. WNT2B -> FZD4+LRP6 (PMID 24032637, 35303793)
38. WNT7B -> FZD4+LRP6 (PMID 24032637, 35303793)
39. WNT1 -> FZD5+LRP6 (PMID 28733458)
40. WNT10A -> FZD5+LRP6 (PMID 28733458)
41. WNT3 -> FZD5+LRP6 (PMID 28733458)
42. WNT7B -> FZD5+LRP6 (PMID 28733458)
43. WNT8A -> FZD5+LRP6 (PMID 28733458)
44. WNT8B -> FZD5+LRP6 (PMID 28733458)
45. WNT9A -> FZD5+LRP6 (PMID 28733458)
46. WNT9B -> FZD5+LRP6 (PMID 28733458)
47. WNT5B -> FZD5+LRP6 (PMID 34017835)
48. WNT3A -> FZD5+LRP6 (PMID 24032637, 35303793)
49. WNT5A -> FZD5+LRP6 (PMID 24032637, 35303793)
50. WNT7A -> FZD5+LRP6 (PMID 24032637, 35303793)
51. WNT10B -> FZD6+LRP6 (PMID 30594556)
52. WNT5B -> FZD6+LRP6 (PMID 34017835)
53. WNT3A -> FZD6+LRP6 (PMID 24032637, 35303793)
54. WNT4 -> FZD6+LRP6 (PMID 24032637, 35303793)
55. WNT5A -> FZD6+LRP6 (PMID 24032637, 35303793)
56. WNT1 -> FZD7+LRP6 (PMID 28733458)
57. WNT7A -> FZD7+LRP6 (PMID 28733458)
58. WNT7B -> FZD7+LRP6 (PMID 28733458)
59. WNT10B -> FZD7+LRP6 (PMID 29979633)
60. WNT5B -> FZD7+LRP6 (PMID 34017835)
61. WNT3 -> FZD7+LRP6 (PMID 24032637, 35303793)
62. WNT3A -> FZD7+LRP6 (PMID 24032637, 35303793)
63. WNT5B -> FZD8+LRP6 (PMID 26849959)
64. WNT1 -> FZD8+LRP6 (PMID 28733458)
65. WNT10A -> FZD8+LRP6 (PMID 28733458)
66. WNT3 -> FZD8+LRP6 (PMID 28733458)
67. WNT7A -> FZD8+LRP6 (PMID 28733458)
68. WNT7B -> FZD8+LRP6 (PMID 28733458)
69. WNT8A -> FZD8+LRP6 (PMID 28733458)
70. WNT8B -> FZD8+LRP6 (PMID 28733458)
71. WNT9A -> FZD8+LRP6 (PMID 28733458)
72. WNT9B -> FZD8+LRP6 (PMID 28733458)
73. WNT3A -> FZD8+LRP6 (PMID 24032637, 35303793)
74. WNT9A -> FZD9+LRP6+EGFR (PMID 31110287)
75. WNT7A -> FZD9+LRP6 (PMID 15705594)
76. WNT2 -> FZD9+LRP6 (PMID 19038973, 24032637, 35303793)
77. RSPO1 -> KREMEN1+LRP6 (PMID 17804805)
78. 1,00 DKK -> KREMEN1+LRP6 (PMID 29925589)
79. 2,00 DKK -> KREMEN1+LRP6 (PMID 29925589)
80. 4,00 DKK -> KREMEN1+LRP6 (PMID 29925589)
81. 1,00 DKK -> KREMEN2+LRP6 (PMID 12527209)
82. 2,00 DKK -> KREMEN2+LRP6 (PMID 12527209)
83. 4,00 DKK -> KREMEN2+LRP6 (PMID 12527209)
84. WNT10A -> FZD1+LRP5 (PMID 28733458)
85. WNT3 -> FZD1+LRP5 (PMID 28733458)
86. WNT7A -> FZD1+LRP5 (PMID 28733458)
87. WNT7B -> FZD1+LRP5 (PMID 28733458)
88. WNT9A -> FZD1+LRP5 (PMID 28733458)
89. WNT5B -> FZD1+LRP5 (PMID 34017835)
90. WNT1 -> FZD1+LRP5 (PMID 24032637, 35303793)
91. WNT2 -> FZD1+LRP5 (PMID 24032637, 35303793)
92. WNT3A -> FZD1+LRP5 (PMID 24032637, 35303793)
93. WNT5A -> FZD1+LRP5 (PMID 24032637, 35303793)
94. WNT7A -> FZD10+LRP5 (PMID 18567805)
95. WNT3 -> FZD10+LRP5 (PMID 28733458)
96. WNT3A -> FZD10+LRP5 (PMID 28733458)
97. WNT7B -> FZD10+LRP5 (PMID 28733458)
98. WNT9A -> FZD10+LRP5 (PMID 28733458)
99. WNT9B -> FZD10+LRP5 (PMID 28733458)
100. WNT1 -> FZD2+LRP5 (PMID 28733458)
101. WNT3 -> FZD2+LRP5 (PMID 28733458)
102. WNT3A -> FZD2+LRP5 (PMID 28733458)
103. WNT7B -> FZD2+LRP5 (PMID 28733458)
104. WNT5B -> FZD2+LRP5 (PMID 34017835)
105. WNT5A -> FZD2+LRP5 (PMID 24032637, 35303793)
106. WNT2 -> FZD3+LRP5 (PMID 24032637, 35303793)
107. WNT3A -> FZD3+LRP5 (PMID 24032637, 35303793)
108. WNT5A -> FZD3+LRP5 (PMID 24032637, 35303793)
109. WNT5A -> FZD4+LRP5 (PMID 16602827)
110. WNT1 -> FZD4+LRP5 (PMID 28733458)
111. WNT3 -> FZD4+LRP5 (PMID 28733458)
112. WNT3A -> FZD4+LRP5 (PMID 28733458)
113. WNT9A -> FZD4+LRP5 (PMID 28733458)
114. WNT9B -> FZD4+LRP5 (PMID 28733458)
115. WNT5B -> FZD4+LRP5 (PMID 34017835)
116. WNT2 -> FZD4+LRP5 (PMID 24032637, 35303793)
117. WNT2B -> FZD4+LRP5 (PMID 24032637, 35303793)
118. WNT7B -> FZD4+LRP5 (PMID 24032637, 35303793)
119. NRP -> FZD4+LRP5 (PMID 28675177, 30135577)
120. WNT1 -> FZD5+LRP5 (PMID 28733458)
121. WNT10A -> FZD5+LRP5 (PMID 28733458)
122. WNT3 -> FZD5+LRP5 (PMID 28733458)
123. WNT7B -> FZD5+LRP5 (PMID 28733458)
124. WNT8A -> FZD5+LRP5 (PMID 28733458)
125. WNT8B -> FZD5+LRP5 (PMID 28733458)
126. WNT9A -> FZD5+LRP5 (PMID 28733458)
127. WNT9B -> FZD5+LRP5 (PMID 28733458)
128. WNT5B -> FZD5+LRP5 (PMID 34017835)
129. WNT3A -> FZD5+LRP5 (PMID 24032637, 35303793)
130. WNT5A -> FZD5+LRP5 (PMID 24032637, 35303793)
131. WNT7A -> FZD5+LRP5 (PMID 24032637, 35303793)
132. WNT10B -> FZD6+LRP5 (PMID 30594556)
133. WNT5B -> FZD6+LRP5 (PMID 34017835)
134. WNT3A -> FZD6+LRP5 (PMID 24032637, 35303793)
135. WNT4 -> FZD6+LRP5 (PMID 24032637, 35303793)
136. WNT5A -> FZD6+LRP5 (PMID 24032637, 35303793)
137. WNT1 -> FZD7+LRP5 (PMID 28733458)
138. WNT7A -> FZD7+LRP5 (PMID 28733458)
139. WNT7B -> FZD7+LRP5 (PMID 28733458)
140. WNT10B -> FZD7+LRP5 (PMID 29979633)
141. WNT5B -> FZD7+LRP5 (PMID 34017835)
142. WNT3 -> FZD7+LRP5 (PMID 24032637, 35303793)
143. WNT3A -> FZD7+LRP5 (PMID 24032637, 35303793)
144. WNT5B -> FZD8+LRP5 (PMID 26849959)
145. WNT1 -> FZD8+LRP5 (PMID 28733458)
146. WNT10A -> FZD8+LRP5 (PMID 28733458)
147. WNT3 -> FZD8+LRP5 (PMID 28733458)
148. WNT7A -> FZD8+LRP5 (PMID 28733458)
149. WNT7B -> FZD8+LRP5 (PMID 28733458)
150. WNT8A -> FZD8+LRP5 (PMID 28733458)
151. WNT8B -> FZD8+LRP5 (PMID 28733458)
152. WNT9A -> FZD8+LRP5 (PMID 28733458)
153. WNT9B -> FZD8+LRP5 (PMID 28733458)
154. WNT3A -> FZD8+LRP5 (PMID 24032637, 35303793)
155. WNT9A -> FZD9+LRP5+EGFR (PMID 31110287)
156. WNT7A -> FZD9+LRP5 (PMID 15705594)
157. WNT2 -> FZD9+LRP5 (PMID 19038973, 24032637, 35303793)
158. RSPO1 -> LGR4 (PMID 21693646)
159. RSPO2 -> LGR4 (PMID 21693646)
160. RSPO3 -> LGR4 (PMID 21693646)
161. RSPO4 -> LGR4 (PMID 21693646)
162. RSPO1 -> LGR5 (PMID 21693646)
163. RSPO2 -> LGR5 (PMID 21693646)
164. RSPO3 -> LGR5 (PMID 21693646)
165. RSPO4 -> LGR5 (PMID 21693646)
166. RSPO1 -> LGR6 (PMID 21727895)
167. RSPO2 -> LGR6 (PMID 21727895)
168. RSPO3 -> LGR6 (PMID 21727895)
169. RSPO4 -> LGR6 (PMID 21727895)
170. 1,00 DKK -> LRP4 (PMID 19936252)
171. SOST -> LRP4 (PMID 19936252)
172. SOST -> LRP5 (PMID 15908424)
173. 1,00 DKK -> LRP5 (PMID 22000856)
174. 2,00 DKK -> LRP5 (PMID 22589387, 11357136)
175. SOST -> LRP6 (PMID 15908424)
176. 4,00 DKK -> LRP6 (PMID 29925589)
177. 1,00 DKK -> LRP6 (PMID 11357136, 22000856)
178. 2,00 DKK -> LRP6 (PMID 22589387, 11357136)
179. WNT5A -> ROR1 (PMID 18287027)
180. WNT1 -> ROR2 (PMID 15388793)
181. WNT3 -> ROR2 (PMID 15388793)
182. WNT3A -> ROR2 (PMID 15388793)
183. WNT5A -> ROR2 (PMID 16602827)
184. WNT1 -> WIF1 (PMID 15735684)

Ligand-side genes: 1,00 DKK; 2,00 DKK; 4,00 DKK; NRP; RSPO1 (R-spondin-1); RSPO2 (R-spondin-2); RSPO3 (R-spondin-3); RSPO4 (R-spondin-4); SOST (Sclerostin); WNT1 (Proto-oncogene Wnt-1); WNT10A (Protein Wnt-10a); WNT10B (Protein Wnt-10b); WNT2 (Protein Wnt-2); WNT2B (Protein Wnt-2b); WNT3 (Proto-oncogene Wnt-3); WNT3A (Protein Wnt-3a); WNT4 (Protein Wnt-4); WNT5A (Protein Wnt-5a); WNT5B (Protein Wnt-5b); WNT7A (Protein Wnt-7a); WNT7B (Protein Wnt-7b); WNT8A (Protein Wnt-8a); WNT8B (Protein Wnt-8b); WNT9A (Protein Wnt-9a); WNT9B (Protein Wnt-9b)
Receptor genes: ADGRA2 (Adhesion G protein-coupled receptor A2); EGFR (Epidermal growth factor receptor); FZD1 (Frizzled-1); FZD10 (Frizzled-10); FZD2 (Frizzled-2); FZD3 (Frizzled-3); FZD4 (Frizzled-4); FZD5 (Frizzled-5); FZD6 (Frizzled-6); FZD7 (Frizzled-7); FZD8 (Frizzled-8); FZD9 (Frizzled-9); KREMEN1 (Kremen protein 1); KREMEN2 (Kremen protein 2); LGR4 (Leucine-rich repeat-containing G protein-coupled receptor 4); LGR5 (Leucine-rich repeat-containing G protein-coupled receptor 5); LGR6 (Leucine-rich repeat-containing G protein-coupled receptor 6); LRP4 (Low-density lipoprotein receptor-related protein 4); LRP5 (Low-density lipoprotein receptor-related protein 5); LRP6 (Low-density lipoprotein receptor-related protein 6); RECK (Reversion-inducing cysteine-rich protein with Kazal motifs); ROR1 (Inactive tyrosine-protein kinase transmembrane receptor ROR1); ROR2 (Tyrosine-protein kinase transmembrane receptor ROR2); WIF1 (Wnt inhibitory factor 1)

Signalling family: Wnt pathway